SQOR (Homo sapiens): relations recorded in HumanCyc
The pairs below are inferred automatically from reactions and complexes. Any citations are for those, not for the pair itself.

SQOR catalyses a step that follows the step catalysed by CBS [PMID 19531479, 22852582]; CTH [PMID 10212249, 12832624, 18494801, 19261609, 22852582, 23600844]; ESD [PMID 4436331, 22852582]; ETHE1 [PMID 19136963, 22852582, 23144459]; GSR [PMID 923580, 4448168, 22852582]; GSS [PMID 7646467, 22852582]; HAGH [PMID 22852582]; MPST [PMID 16107337, 22852582]; N6AMT1 [PMID 21193388, 22852582]; TRMT112 [PMID 21193388, 22852582].
SQOR catalyses a step that precedes the step catalysed by ETHE1 [PMID 19136963, 22852582, 23144459].
SQOR controls consumption of sulfite [PMID 22852582].
SQOR controls production of hydroxidodioxidosulfidosulfate(1-) [PMID 22852582].